Pathway figure: Crucial role for the long non-coding RNA CASC11 in the pathogenesis of human cancers
Paper: A crucial role for the long non-coding RNA CASC11 in the pathogenesis of human cancers. Lian Zheng, et al. Am J Transl Res. 2021;13(9):10922-10932. PMC8507062, F3
Candidate Homo sapiens genes, from OCR of the figure and alias matching: CASC11, EZH2, PTEN, CTNNB1, HNRNPK, EIF4A3, E2F1

Caption: CASC11 exerts some of its functions through protein interactions. CASC11 directly binds to EZH2 to enhance the epigenetic silencing of the PTEN promoter region and suppress PTEN expression. The overexpression of CASC11 activates the WNT signaling pathway in colorectal cancer cells by increasing β-catenin nuclear accumulation through its interaction with hnRNP-K. Additionally, the upregulation of CASC11 promotes tumor progression by enhancing the stability of E2F1 mRNA by recruiting eukaryotic translation initiation factor 4A3 (EIF4A3).
